Summary diagram of known and possible risk factors for sebaceous carcinoma
Sebaceous carcinoma epidemiology and genetics: Emerging concepts and clinical implications for screening, prevention, and treatment. Michael R. Sargen, et al. Clin Cancer Res. ;27(2):389-393. PMC7854832, F1

Population data analyses have identified several risk factors for sebaceous carcinoma, which are listed in the above figure. The highly elevated risk for sebaceous carcinoma among immunosuppressed populations (solid organ transplant recipients; individuals with HIV infection), which is similar to the elevation observed for other virus-associated cancers (Kaposi sarcoma; Merkel cell carcinoma), suggests that sebaceous carcinoma may also be caused by a virus. In addition to causing cancer in immunosuppressed patients (pathway A), an oncogenic virus could also promote tumorigenesis in immunocompetent patients (pathway B). Among individuals with Muir-Torre syndrome, higher ambient ultraviolet radiation exposure is associated with an increased risk for sebaceous carcinoma in addition to being an independent risk factor for this cancer type.
